Text mining of the figure suggests these Homo sapiens genes: LAP, SMAD4, SMAD2, SMAD3, TGFBR1
Text mining of the figure suggests these Mus musculus genes: Smad4, Smad2, Smad3, Tgfbr1

Caption: Blocking the transforming growth factor β (TGF-β) signalling pathway. Blocking various aspects of the TGF-β signalling pathway is capable of reducing the invasive properties of breast cells in vivo. The embryonic zebrafish model provides an ideal system for using chemical inhibition, siRNA, or shRNA, to target the TGF-β signalling pathway. MMP, matrix metalloproteinase.
Paper: Transforming growth factor-β signalling controls human breast cancer metastasis in a zebrafish xenograft model. Yvette Drabsch, et al. Breast Cancer Res. 2013;15(6):R106-R106. PMC3978640, F6
Pathway figure: Blocking the transforming growth factor B (TGFB) signalling pathway
